PTS system, N-acetylmuramic acid-specific IIB component
KEGG ortholog K11191
Symbol: PTS-Mur-EIIB, murP
EC: 2.7.1.69

## Pathways
- Amino sugar and nucleotide sugar metabolism
- Phosphotransferase system (PTS)

## Functional classification
- KEGG pathway modules > Structural complex > Environmental information processing > Phosphotransferase system (PTS) > M00303  PTS system, N-acetylmuramic acid-specific II component
- Enzymes > 2. Transferases > 2.7  Transferring phosphorus-containing groups > 2.7.1  Phosphotransferases with an alcohol group as acceptor > 2.7.1.69  protein-Npi-phosphohistidine---sugar phosphotransferase
- Transporters > Phosphotransferase System (PTS) > Enzyme II > N-Acetylmuramic acid-specific II component

## Cross-references
- GO:

## References
- Uehara T et al. MurQ Etherase is required by Escherichia coli in order to metabolize anhydro-N-acetylmuramic acid obtained either from the environment or from its own cell wall. J Bacteriol 188:1660-2 (2006)
